7-Hydroxymethyl-12-methylbenz[a]anthracene (cpd20815) in ModelSEED biochemistry

formula C20H16O, charge 0, mass 272.0; SMILES Cc1c2ccccc2c(CO)c2ccc3ccccc3c12; InChIKey JCBBZYDVQJQMMB-UHFFFAOYSA-N

Synonyms: 12-Methylbenz[a]anthracene-7-methanol

KEGG C19561

Formed in:
- NADPH + O2 + H+ + 7,12-Dimethylbenz[a]anthracene => H2O + NADP + 7-Hydroxymethyl-12-methylbenz[a]anthracene (rxn16278, EC 1.14.14.1)
Consumed in:
- 3-phosphoadenylylsulfate + 7-Hydroxymethyl-12-methylbenz[a]anthracene <=> Adenosine 3-5-bisphosphate + H+ + 7-Hydroxymethyl-12-methylbenz[a]anthracene sulfate (rxn16281, EC 2.8.2.14)